RHEA:41231: 1-hexadecanoyl-2-(4Z,7Z,10Z,13Z,16Z,19Z-docosahexaenoyl)-sn-glycero-3-phosphocholine + H2O = (4Z,7Z,10Z,13Z,16Z,19Z)-docosahexaenoate + 1-hexadecanoyl-sn-glycero-3-phosphocholine + H(+)

Left side:
- 1-hexadecanoyl-2-(4Z,7Z,10Z,13Z,16Z,19Z-docosahexaenoyl)-sn-glycero-3-phosphocholine: CHEBI:74963; formula C46H80NO8P, charge 0; SMILES CC/C=C\C/C=C\C/C=C\C/C=C\C/C=C\C/C=C\CCC(=O)O[C@H](COC(=O)CCCCCCCCCCCCCCC)COP(=O)([O-])OCC[N+](C)(C)C
- H2O [water]: CHEBI:15377; formula H2O, charge 0; SMILES O
Right side:
- (4Z,7Z,10Z,13Z,16Z,19Z)-docosahexaenoate: CHEBI:77016; formula C22H31O2, charge -1; SMILES CC/C=C\C/C=C\C/C=C\C/C=C\C/C=C\C/C=C\CCC(=O)[O-]
- 1-hexadecanoyl-sn-glycero-3-phosphocholine: CHEBI:72998; formula C24H50NO7P, charge 0; SMILES CCCCCCCCCCCCCCCC(=O)OC[C@@H](O)COP(=O)([O-])OCC[N+](C)(C)C
- H(+) [hydron]: CHEBI:15378; formula H, charge 1; SMILES [H+]
Reaction SMILES (left to right): CC/C=C\C/C=C\C/C=C\C/C=C\C/C=C\C/C=C\CCC(=O)O[C@H](COC(=O)CCCCCCCCCCCCCCC)COP(=O)([O-])OCC[N+](C)(C)C.[H]O[H]>>CC/C=C\C/C=C\C/C=C\C/C=C\C/C=C\C/C=C\CCC(=O)[O-].CCCCCCCCCCCCCCCC(=O)OC[C@@H](O)COP(=O)([O-])OCC[N+](C)(C)C.[H+]
Status: approved, chemically balanced.

Enzymes curated in Swiss-Prot (10 proteins, 6 organisms):
- Homo sapiens (Human): PLA2G2A, Phospholipase A2, membrane associated (P14555; physiological direction left-to-right; experimental; PMID:10681567); PLA2G2E, Group IIE secretory phospholipase A2 (Q9NZK7; physiological direction left-to-right; experimental; PMID:10681567); PLA2G2D, Group IID secretory phospholipase A2 (Q9UNK4; physiological direction left-to-right; experimental; PMID:10455175)
- Bos taurus (Bovine): PLA2G2A, Phospholipase A2, membrane associated (Q56JZ2; physiological direction left-to-right; by similarity)
- Cavia porcellus (Guinea pig): PLA2G2A, Phospholipase A2, membrane associated (P47711; physiological direction left-to-right; by similarity)
- Mus musculus (Mouse): Pla2g2a, Phospholipase A2, membrane associated (P31482; physiological direction left-to-right; by similarity); Pla2g2e, Group IIE secretory phospholipase A2 (Q9QUL3; physiological direction left-to-right; by similarity); Pla2g2d, Group IID secretory phospholipase A2 (Q9WVF6; physiological direction left-to-right; by similarity)
- Oryctolagus cuniculus (Rabbit): PLA2G2A, Phospholipase A2, membrane associated (P14422; physiological direction left-to-right; by similarity)
- Rattus norvegicus (Rat): Pla2g2a, Phospholipase A2, membrane associated (P14423; physiological direction left-to-right; by similarity)

Literature: PMID:10681567, PMID:10455175
